GPC5: pathway-derived functional interactions
Reactome functional interaction network. Organism: Homo sapiens.

GPC5 acts on [activation] CX3CR1.
GPC5 is acted on by [activation] HAVCR1, NRP1.
GPC5 is acted on by [catalysis] B3GALT6, B3GAT1, B3GAT2, B3GAT3, B4GALT7, EXT1, EXT2, FURIN, GLCE, HPSE, HS2ST1, HS3ST1, HS3ST2, HS3ST3A1, HS3ST3B1, HS3ST5, HS3ST6, HS6ST1, HS6ST2, LRP1, LRP2, LRP8, NDST1, NDST2, NOTUM, XYLT1, XYLT2.
GPC5 is functionally linked, without direction, to [catalysis, inhibition] TMPRSS2.
GPC5 is functionally linked, without direction, to [same complex, shared input] ACE2, APOA1, APOA2, APOA4, APOB, APOC2, APOC3, APOE, HPSE2, SHH.